MNXR200403: reaction in the MetaNetX namespace

Reaction: (D-tyrosyl)adenylate + a tRNATyr = AMP + a D-tyrosyl-[tRNATyr]
Not balanced or not checked.
Compounds:
- (D-tyrosyl)adenylate (MNXM1560076; metacycM:CPD-26482), C19H23N6O9P, charge 0, SMILES NC1=C2N=CN([C@@H]3O[C@H](COP(=O)([O-])OC(=O)[C@H]([NH3+])CC4=CC=C(O)C=C4)[C@@H](O)[C@H]3O)C2=NC=N1
- a tRNATyr (MNXM90668; metacycM:TYR-tRNAs), C28H34N11O21P3*, charge -3, SMILES [*]OP(=O)([O-])OC[C@H]1O[C@@H](N2C=CC(N)=NC2=O)[C@H](O)[C@@H]1OP(=O)([O-])OC[C@H]1O[C@@H](N2C=CC(N)=NC2=O)[C@H](O)[C@@H]1OP(=O)([O-])OC[C@H]1O[C@@H](N2C=NC3=C(N)N=CN=C32)[C@H](O)[C@@H]1O
- AMP (MNXM728294; chebi:456215), C10H12N5O7P, charge -2, SMILES NC1=NC=NC2=C1N=CN2[C@@H]1O[C@H](COP(=O)([O-])[O-])[C@@H](O)[C@H]1O
- a D-tyrosyl-[tRNATyr] (MNXM743859; metacycM:D-tyrosyl-tRNA-Tyr), C37H44N12O23P3*, charge -2, SMILES [*]OP(=O)([O-])OC[C@H]1O[C@@H](N2C=CC(N)=NC2=O)[C@H](O)[C@@H]1OP(=O)([O-])OC[C@H]1O[C@@H](N2C=CC(N)=NC2=O)[C@H](O)[C@@H]1OP(=O)([O-])OC[C@H]1O[C@@H](N2C=NC3=C(N)N=CN=C32)[C@H](OC(=O)[C@H]([NH3+])CC2=CC=C(O)C=C2)[C@@H]1O

The same reaction in each source database:
- MetaCyc RXN-23935: (D-tyrosyl)adenylate + a tRNATyr => a D-tyrosyl-[tRNATyr] + AMP + H+
